MNXR169703: reaction in the MetaNetX namespace

Reaction: L-tyrosyl-[protein] (MNXM1089928) + UDP-N-acetyl-alpha-D-glucosamine (MNXM1104529) = O-(N-acetyl-alpha-D-glucosaminyl)-L-tyrosyl-[protein] (MNXM1090610) + UDP (MNXM1102128)
Not balanced or not checked.
Compounds:
- L-tyrosyl-[protein] (MNXM1089928; rheaG:10136)
- UDP-N-acetyl-alpha-D-glucosamine (MNXM1104529; chebi:57705), C17H25N3O17P2, charge -2, SMILES CC(=O)N[C@H]1[C@@H](OP(=O)([O-])OP(=O)([O-])OC[C@H]2O[C@@H](N3C=CC(=O)NC3=O)[C@H](O)[C@@H]2O)O[C@H](CO)[C@@H](O)[C@@H]1O
- O-(N-acetyl-alpha-D-glucosaminyl)-L-tyrosyl-[protein] (MNXM1090610; rheaG:13016)
- UDP (MNXM1102128; chebi:58223), C9H11N2O12P2, charge -3, SMILES O=C1C=CN([C@@H]2O[C@H](COP(=O)([O-])OP(=O)([O-])[O-])[C@@H](O)[C@H]2O)C(=O)N1

The same reaction in each source database:
- Rhea 51536: L-tyrosyl-[protein] + UDP-N-acetyl-alpha-D-glucosamine = O-(N-acetyl-alpha-D-glucosaminyl)-L-tyrosyl-[protein] + UDP + H(+)
